Setbp1 (MGI:MGI:1933199)
Organism: Mus musculus
Type: Gene Ontology causal activity model

Annotated activities:
- Setbp1 has no recorded molecular function [GO_REF:0000015]
- Setbp1 has no recorded biological process [GO_REF:0000015]
Other statements:
- Setbp1 (located in nucleus) [PMID 11231286]